A compound

Properties
* Formula: C12H7ClO2
* Exact mass: 218.0135
* Mol weight: 218.6358

Name of this compound: 8-Hydroxy-2-chlorodibenzofuran
KEGG compound C15237
Also called: 8-Chloro-2-dibenzofuranol

Cross-references
* PubChem: 17396234
* ChEBI: 79739
* NIKKAJI: J2.791.362H
